RRP15: innate immunity interactions
Curated in InnateDB. Organism: Homo sapiens.

APP interacts with RRP15 (physical association). protein array, PMID 21832049